Candidate Homo sapiens genes, from OCR of the figure and alias matching: ATP8A2, WDTC1, NDUFB3, TNFAIP1, BANF1, B3GNT2

Caption: Working model depicting how VACV B1 and B12 converge with cellular VRK kinase signaling in a manner critical for viral replication. This manuscript elucidates that B12 forms a complex with VRK1 and interferes with its downstream signaling. The presence of B12 inhibits viral DNA replication and is either mediated primarily by BAF in some cell types or likely involves additional VRK1 and VRK2 substrates as well in other cell types. The antiviral action of B12 can be observed in the absence of B1, indicating that B1 complements for inhibited VRK1 and/or that B1 may regulate B12 via a posited upstream pathway as suggested by the dotted line.
Paper: The Vaccinia Virus B12 Pseudokinase Represses Viral Replication via Interaction with the Cellular Kinase VRK1 and Activation of the Antiviral Effector BAF. Amber B. Rico, et al. J Virol. 2021 Feb;95(3):e02114-20. PMC7925102, F9
Pathway figure: Vaccinia Virus B12 Pseudokinase Represses Viral Replication via Interaction with the Cellular Kinase VRK1 and Activation of the Antiviral Effector BAF
